Organism: Homo sapiens
Source: Surfaceome, subclasses

Members (8):
AQP1, AQP10, AQP2, AQP4, AQP5, AQP8, AQP9, MIP

Category: Aquaporins;Channels